Organism: Arabidopsis thaliana
Source: AraCyc PMN 17

Reaction steps:
1. L-leucine + 2-oxoglutarate <=> L-glutamate + 4-methyl-2-oxopentanoate (EC 2.6.1.6, 2.6.1.42)
   enzyme: methionine-oxo-acid transaminase, encoded by AT3G19710; evidence: PMID 17056707. Note: In vitro assay of the recombinant protein indicated the highest enzyme activities are towards methione and 2-oxo-4-methylthiobutyrate. The enzyem also has considerable activities towards homomethione and 2-oxo-5-methylthiopentanoate. Enzyme assay and mutant phenotype results strongly implicate the enzyme is involved in the transamination reactions of methionine chain elongation, which ultimately leads to glucosinolate biosynthesis. The knock-out mutant plants contained about 50% of methionine-derived glucosinolates. It indicates there must be a second transaminase in the chain elongation pathway in Arabidopsis.
   enzyme: branched-chain amino acid aminotransferase, encoded by Atbcat-1 (AT1G10060); inhibited by 2-oxoglutarate; located in mitochondrion; evidence: PMID 15821880, 12068099. Note: Atbcat-1 (AT1G10060) encodes a mitochondrial branched-chain amino acid aminotransferase. It can complement the yeast leu/iso-leu/val auxotrophy mutant. The location of the enzyme in mitochondria suggested its role in branched-chain amino acid degradation[PMID 12068099]. In-vitro assay of purified recombinant Atbcat-1 indicated the enzyme is capable degrade all three branched-chain amino acids. It has highest substrate affinity towards isoleucine, followed by leucine then valine[PMID 15821880].
   enzyme: leucine transaminase, encoded by AT1G50090, AT1G50110, AT5G27410, AT3G05190
   enzyme: branched-chain-amino-acid transaminase, encoded by Atbact-5 (AT5G65780); located in chloroplast; evidence: PMID 12068099. Note: Atbcat-2 (AT1G10070), Atbcat-3 (AT3G49680) and Atbcat-5 (AT5G65780) each encodes a chloroplast branched-chain amino acid aminotransferase. They can complement the yeast leu/iso-leu/val auxotrophy mutant. The location of the enzymes in chloroplast suggested their roles in branched-chain amino acid biosynthesis.
   enzyme: L-leucine:2-oxoglutarate aminotransferase, encoded by TAA1 (AT1G70560); evidence: PMID 18394996, 18394997. Note: The TAA1 protein is involved in the formation of indole-3-pyruvate, a precursor to indole-3-acetate (IAA), a biologically important auxin that acts as a phytohormone in many plant species [PMID 18394996, 18394997, 15749753]. In vitro assays reveal that this pyridoxal 5'-phosphate (PLP)-dependent aminotransferase can act on a number of different L-amino acids, including L-phenylalaine, L-tyrosine, L-leucine, L-alanine, L-methionine, and L-glutamine using either pyruvate or 2-oxoglutarate as a cosubstrate [PMID 18394996]. However, enzymatic assays, in silico docking experiments, and mutant phenotypic analyses all suggest that L-tryptophan is the in vivo substrate for this enzyme [PMID 18394996, 18394997]. TAA1 has a Km of 0.29 mM and a Vmax of 12.9 μM/min when tested with L-tryptophan and pyruvate [PMID 18394996]. It is unclear whether pyruvate or 2-oxoglutarate is the more biologically relevant cosubstrate for this enzyme. The gene encoding this protein was identified in screens for shade avoidance mutants [PMID 18394996] and mutants with a weak ethylene insensitivity [PMID 18394997] suggesting that the auxin synthesized through a TAA1-mediated pathway is particularly important for the responses to specific environmental and hormonal stimuli. In addition, normal developmental processes, such as embryogenesis, that require proper auxin levels, are disrupted when TAA1 and one or more of its closely related family members (i.e. TAR1 and TAR2) are knocked-out in Arabidopsis plants [PMID 18394997]. This enzyme activity appears to be widely distributed in the plant kingdom, based on the ability of enzymatic extracts from 30 different species distributed among 16 families, to catalyze the formation of IPA in a transaminase reaction. Three species of algae also have this activity.
   enzyme: branched-chain amino acid aminotransferase, encoded by Atbcat-2 (AT1G10070); located in chloroplast; evidence: PMID 12068099. Note: Atbcat-2 (AT1G10070), Atbcat-3 (AT3G49680) and Atbcat-5 (AT5G65780) each encodes a chloroplast branched-chain amino acid aminotransferase. They can complement the yeast leu/iso-leu/val auxotrophy mutant. The location of the enzymes in chloroplast suggested their roles in branched-chain amino acid biosynthesis.
   enzyme: branched-chain amino acid aminotransferase, encoded by Atbcat-3 (AT3G49680); located in chloroplast; evidence: PMID 18162591, 12068099. Note: Atbcat-2 (AT1G10070), Atbcat-3 (AT3G49680) and Atbcat-5 (AT5G65780) each encodes a chloroplast branched-chain amino acid aminotransferase. They can complement the yeast leu/iso-leu/val auxotrophy mutant. The location of the enzymes in chloroplast suggested their roles in branched-chain amino acid biosynthesis.
2. 4-methyl-2-oxopentanoate + coenzyme A + NAD+ => 3-methylbutanoyl-CoA + CO2 + NADH (EC 1.2.1.25)
   enzyme: branched-chain keto-acid dehydrogenase complex, encoded by AT5G09300.1 + AT3G13450.1
3. 3-methylbutanoyl-CoA + an oxidized electron-transfer flavoprotein + H+ => 3-methylcrotonyl-CoA + a reduced electron-transfer flavoprotein (EC 1.3.8.4)
   enzyme: isovaleryl-CoA dehydrogenase, encoded by AT3G45300; located in mitochondrion. Note: In vitro assay with crude recombinant protein extracts indicated that the enzyme also uses isobutyryl-CoA as a substrate, in addition to isovaleryl-CoA. Its relative activity towards isobutyryl-CoA is 20% of that isovaleryl-CoA. The Arabidopsis IVD gene is strongly expressed in seedlings and young plants grown in the absence of sucrose. Sucrose strongly inhibits the gene expression.
4. 3-methylcrotonyl-CoA + hydrogen carbonate + ATP => 3-methylglutaconyl-CoA + ADP + phosphate + H+ (EC 6.4.1.4)
   enzyme: 3-methylcrotonyl-CoA carboxylase, encoded by AT4G34030.1
5. H2O + 3-methylglutaconyl-CoA <=> (S)-3-hydroxy-3-methylglutaryl-CoA (EC 4.2.1.18)
   enzyme: methylglutaconyl-CoA hydratase, encoded by AT4G16800
6. (S)-3-hydroxy-3-methylglutaryl-CoA => acetoacetate + acetyl-CoA (EC 4.1.3.4)
   enzyme: hydroxymethylglutaryl-CoA lyase, encoded by AT2G26800

Genes (20): BCAT4, BCAT-1, BCAT7, ATBCAT-5, TAA1, BCAT-2, AT1G50110, BCAT3, AT5G27410, AT3G05190, AT5G09300, DIN4, IVD, MCCB, AT4G16800, AT2G26800, BCE2, mtLPD2, mtLPD1, MCCA

Pathway name: L-leucine degradation I

Identifier: LEU-DEG2-PWY
Pathway class: L-leucine Degradation
References: PMID 14764908, 12068099, 15821880, 10681595, 16666252, 773366, 4150714, 13892210, 6773935, 6304077, 10601206, 15078537, 20490788

Summary:
Supporting evidence for this pathway in Arabidopsis thaliana col: This pathway is on the list of Common Viridiplantae Pathways (CVP) generated for the COMET project, which includes pathways that are thought to be present in all or most Viridiplantae species including algae. All UPP pathways are automatically imported into databases regardless of Pathologic predictions. Summary from MetaCyc: L-leucine is one of the three main branched chain amino acids (BCAAs), along with L-isoleucine and L-valine. The catabolic pathways of the BCAAs can be divided into two sequential series of reactions, referred to as the common pathway and the distal pathway. The common pathway includes the enzymes branched-chain-amino-acid aminotransferase, CPLX8J2-279, and 2-methylacyl-CoA dehydrogenase. These three enzymes catalyze the conversion of all three BCAAs to their respective acyl-CoA derivatives (methylacrylyl-CoA, 3-methylcrotonyl-CoA, and (E)-2-methylcrotonoyl-CoA for L-valine, L-leucine, and L-isoleucine, respectively), though the intermediates formed by these enzymes are different for the different amino acids. The distal parts of the pathways are completely different for the three BCAAs, and comprise enzymes specific for each amino acid [PMID 773366]. This Leucine degradation pathway is wide spread, and is found in microorganisms, higher plants, and animals, including mammals. The catabolism of L-leucine begins with its transamination to 4-methyl-2-oxopentanoate, followed by oxidative decarboxylation to 3-methylbutanoyl-CoA. 3-methylbutanoyl-CoA then undergoes a four-step process, involving dehydrogenation to 3-methylcrotonyl-CoA, carboxylation to 3-methylglutaconyl-CoA, hydration to (S)-3-hydroxy-3-methylglutaryl-CoA, and finally a thioester hydrolysis forming acetyl-CoA and acetoacetate [PMID 4150714]. Leucine degradation is different from the degradation of the other branched-chain amino acids, in that it includes a carboxylation step. The CO2 fixing enzyme, methylcrotonyl-CoA carboxylase, requires a biotin cofactor. In adipocytes, unlike other tissues, leucine is a significant precursor for fatty acid and sterol biosynthesis, especially in the presence of glucose [PMID 13892210]. Furthermore, leucine apparently serves as a source of nitrogen for synthesis of L-glutamine and, to lesser extents, L-glutamate and L-alanine, which are released by adipocytes [PMID 6773935] and can serve as substrates for gluconeogenesis in liver and kidney [PMID 6304077]. It should be mentioned that alternative leucine degradation pathways exist. In one such pathway, documented in Clostridium sporogenes, leucine is degraded to isobutanoate and acetate via β-leucine (see L-leucine degradation II). Additional pathways which are currently not characterized very well include the conversion of leucine to acetone by members of the Vibrio family [PMID 10601206], and the catabolism of leucine to branched-chain fatty acids in Staphylococcus xylosus [PMID 15078537]. A portion of this leucine degradation pathway also participates in the final phase of the acyclic terpene utilization pathway, beginning at 3-methylcrotonyl-CoA as shown in the pathway link from cis-geranyl-CoA degradation. The acyclic terpene utilization pathway includes pathways citronellol degradation, cis-geranyl-CoA degradation and this pathway, with its associated pathway link to acetoacetate degradation (to acetyl CoA). In species of Pseudomonas the enzymes of L-leucine/3-methylbutanoate utilization are encoded in the liuRABCDE gene cluster (reviewed in [PMID 20490788]).
